Pathway: fatty acid biosynthesis
Organism: Bartonella henselae (strain ATCC 49882 / DSM 28221 / CCUG 30454 / Houston 1) (Rochalimaea henselae)

Class: Lipid metabolism

Member: Acyl carrier protein, gene acpP (BH05360), UniProt Q6G442
  Location: Cytoplasm
  Function: Carrier of the growing fatty acid chain in fatty acid biosynthesis.
  Evidence for the pathway: by sequence model
Member: Beta-ketoacyl-[acyl-carrier-protein] synthase III, gene fabH (BH07630), UniProt Q6G3K4, EC 2.3.1.180
  malonyl-[ACP] + acetyl-CoA + H(+) = 3-oxobutanoyl-[ACP] + CO2 + CoA [RHEA:12080]
  Location: Cytoplasm
  Evidence for the pathway: by sequence model
